Kinetic measurements of one enzymatic reaction
Homo sapiens: indoleamine 2,3-dioxygenase (EC 1.13.11.52), IDO1 (P14902). Source: Ligand and substrate migration in human indoleamine 2,3-dioxygenase (PMID 19767648).
  forward direction

Reaction: L-Tryptophan + Enzyme-ferrous Fe(II) heme-CO-Tryptophan complex <-> Enzyme-ferrous Fe(II) heme-CO-(Tryptophan)2 complex (SABIO-RK)